Estradiol (part 4 of 36)
Homo sapiens, Comparative Toxicogenomics Database, MeSH D004958

- Estradiol promotes the reaction [Tetrachlorodibenzodioxin promotes the reaction [AHR protein binds to GREB1 promoter]] (PMID 24299737)
- Estradiol promotes the reaction [Tetrachlorodibenzodioxin promotes the reaction [AHR protein binds to TFF1 promoter]] (PMID 22235307, 24299737)
- Fulvestrant inhibits the reaction [Estradiol results in increased expression of AHR protein] (PMID 28618207)
- [Tetrachlorodibenzodioxin binds to and results in increased activity of [AHR protein binds to ARNT protein]] inhibits the reaction [Estradiol results in increased expression of CTSD mRNA] (PMID 11165043)
- [[Tetrachlorodibenzodioxin binds to and results in increased activity of AHR protein] promotes the reaction [AHR protein binds to BRCA1 promoter]] inhibits the reaction [Estradiol results in increased expression of BRCA1 mRNA] (PMID 20631324)
- [[Tetrachlorodibenzodioxin binds to and results in increased activity of AHR protein] promotes the reaction [AHR protein binds to BRCA1 promoter]] inhibits the reaction [Estradiol results in increased expression of BRCA1 protein] (PMID 20631324)
- Tetrachlorodibenzodioxin promotes the reaction [Estradiol promotes the reaction [AHR protein binds to CYP1B1 promoter]] (PMID 24299737)
- Tetrachlorodibenzodioxin promotes the reaction [Estradiol promotes the reaction [AHR protein binds to GREB1 promoter]] (PMID 24299737)
- Tetrachlorodibenzodioxin promotes the reaction [Estradiol promotes the reaction [AHR protein binds to TFF1 promoter]] (PMID 24299737)
- [Estradiol co-treated with TGFB1 protein] results in decreased expression of AHRR mRNA (PMID 30165855)
- Estradiol promotes the reaction [ESR1 protein binds to AICDA promoter] (PMID 19139166)
- Tamoxifen inhibits the reaction [Estradiol promotes the reaction [ESR1 protein binds to AICDA promoter]] (PMID 19139166)
- [Estradiol co-treated with TGFB1 protein] results in decreased expression of AIF1L mRNA (PMID 30165855)
- ESR1 protein affects the reaction [Estradiol inhibits the reaction [Hydrogen Peroxide affects the localization of AIFM1 protein]] (PMID 25280774)
- Estradiol inhibits the reaction [Hydrogen Peroxide affects the localization of AIFM1 protein] (PMID 25280774)
- Estradiol promotes the reaction [N-(oxo-5,6-dihydrophenanthridin-2-yl)-N,N-dimethylacetamide hydrochloride inhibits the reaction [Hydrogen Peroxide affects the localization of AIFM1 protein]] (PMID 25280774)
- N-(oxo-5,6-dihydrophenanthridin-2-yl)-N,N-dimethylacetamide hydrochloride promotes the reaction [Estradiol inhibits the reaction [Hydrogen Peroxide affects the localization of AIFM1 protein]] (PMID 25280774)
- [Estradiol co-treated with TGFB1 protein] results in decreased expression of AIFM2 mRNA (PMID 30165855)
- [Estradiol co-treated with TGFB1 protein] results in decreased expression of AIG1 mRNA (PMID 30165855)
- [Estradiol co-treated with Bucladesine co-treated with Medroxyprogesterone Acetate] results in increased expression of AK5 mRNA (PMID 20823114)
- [Estradiol co-treated with TGFB1 protein] results in decreased expression of AK9 mRNA (PMID 30165855)
- [Estradiol binds to ESR2 protein] which results in increased expression of AKAP1 mRNA (PMID 20404318)
- Estradiol inhibits the reaction [Fulvestrant results in increased expression of AKAP1 mRNA] (PMID 31646340)
- [Estradiol co-treated with Progesterone] results in decreased expression of AKAP12 mRNA (PMID 20660070)
- [Estradiol co-treated with TGFB1 protein] results in increased expression of AKAP12 mRNA (PMID 30165855)
- EGF protein inhibits the reaction [Estradiol results in decreased expression of AKAP13 mRNA] (PMID 24758408)
- [Estradiol co-treated with Progesterone] results in increased expression of AKAP13 mRNA (PMID 20660070)
- [Estradiol co-treated with TGFB1 protein] results in decreased expression of AKAP6 mRNA (PMID 30165855)
- [Estradiol co-treated with TGFB1 protein] results in decreased expression of AKR1B10 mRNA (PMID 30165855)
- [Progesterone co-treated with Estradiol] results in decreased expression of AKR1B10 mRNA (PMID 17404688)
- [Estradiol co-treated with Tetrachlorodibenzodioxin] results in decreased expression of AKR1C1 mRNA (PMID 19619570)
- [Estradiol co-treated with Tetrachlorodibenzodioxin] results in decreased expression of AKR1C2 mRNA (PMID 19619570)
- [AKR1C3 protein results in increased metabolism of Estrone] which results in increased chemical synthesis of Estradiol (PMID 19010312)
- [AKR1C3 protein results in increased reduction of Estrone] which results in increased chemical synthesis of Estradiol (PMID 20036328)
- [Estradiol co-treated with Tetrachlorodibenzodioxin] results in increased expression of AKR1C3 mRNA (PMID 19619570)
- 1-(4-(6-bromobenzo(1,3)dioxol-5-yl)-3a,4,5,9b-tetrahydro-3H-cyclopenta(c)quinolin-8-yl)ethanone promotes the reaction [Estradiol results in increased phosphorylation of AKT1 protein] (PMID 28882636)
- [2-(4-morpholinyl)-8-phenyl-4H-1-benzopyran-4-one co-treated with Estradiol] results in decreased phosphorylation of AKT1 protein (PMID 31614463)
- 2-(4-morpholinyl)-8-phenyl-4H-1-benzopyran-4-one inhibits the reaction [Estradiol results in increased phosphorylation of AKT1 protein] (PMID 23000059)
- 4-(6-bromo-1,3-benzodioxol-5-yl)-3a,4,5,9b-3H-cyclopenta(c)quinoline inhibits the reaction [Estradiol results in increased phosphorylation of AKT1 protein] (PMID 28882636, 30641053)
- Acetylcysteine inhibits the reaction [Estradiol results in increased phosphorylation of AKT1 protein] (PMID 23000059)
- AKT1 protein affects the reaction [Estradiol results in increased expression of CCND1 protein] (PMID 20228224)
- BRCA1 protein inhibits the reaction [Estradiol results in increased phosphorylation of and results in increased activity of AKT1 protein] (PMID 18997820)
- [Estradiol co-treated with bisphenol A] results in decreased expression of AKT1 mRNA (PMID 29783106)
- [Estradiol co-treated with ESR1 protein] results in increased phosphorylation of AKT1 protein (PMID 18767177)
- [Estradiol co-treated with sodium arsenite] results in increased phosphorylation of AKT1 protein (PMID 23804311)
- Estradiol promotes the reaction [AKT1 protein modified form binds to IRS1 protein] (PMID 19435893)
- Estradiol results in increased phosphorylation of and results in increased activity of AKT1 protein (PMID 18997820)
- Estradiol results in increased phosphorylation of and results in increased activity of and results in increased localization of AKT1 protein (PMID 20228224)
- [Fulvestrant co-treated with 4-(6-bromo-1,3-benzodioxol-5-yl)-3a,4,5,9b-3H-cyclopenta(c)quinoline] inhibits the reaction [Estradiol results in increased phosphorylation of AKT1 protein] (PMID 28882636)
- Fulvestrant inhibits the reaction [Estradiol results in increased phosphorylation of AKT1 protein] (PMID 16168102, 23000059)
- Genistein inhibits the reaction [Estradiol results in increased phosphorylation of AKT1 protein] (PMID 23933164)
- manganese(III)-tetrakis(4-benzoic acid)porphyrin inhibits the reaction [Estradiol results in increased phosphorylation of AKT1 protein] (PMID 23000059)
- NVP-AEW541 inhibits the reaction [Estradiol promotes the reaction [AKT1 protein modified form binds to IRS1 protein]] (PMID 19435893)
- PTEN protein affects the reaction [Estradiol promotes the reaction [AKT1 protein modified form binds to IRS1 protein]] (PMID 19435893)
- RICTOR mutant form inhibits the reaction [Estradiol results in increased phosphorylation of AKT1 protein] (PMID 23000059)
- Sirolimus inhibits the reaction [Estradiol results in increased phosphorylation of AKT1 protein] (PMID 23000059)
- TCL1B protein promotes the reaction [Estradiol results in increased phosphorylation of and results in increased activity of and results in increased localization of AKT1 protein] (PMID 20228224)
- [U 0126 co-treated with Estradiol] results in increased phosphorylation of AKT1 protein (PMID 31614463)
- [Estradiol co-treated with TGFB1 protein] results in increased expression of AKT3 mRNA (PMID 30165855)
- [Estradiol co-treated with Progesterone] results in increased expression of ALAD mRNA (PMID 20660070)
- [[IL6 protein co-treated with IL1B protein co-treated with TNF protein] affects the susceptibility to [Testosterone co-treated with Estradiol co-treated with Progesterone]] which affects the expression of ALB protein (PMID 20621171)
- [[Testosterone co-treated with Estradiol co-treated with Progesterone] affects the susceptibility to [IL6 protein co-treated with IL1B protein co-treated with TNF protein]] which affects the expression of ALB protein (PMID 20621171)
- [Estradiol co-treated with Tetrachlorodibenzodioxin] results in increased expression of ALCAM mRNA (PMID 19619570)
- Raloxifene Hydrochloride inhibits the reaction [Estradiol results in decreased expression of ALCAM mRNA] (PMID 21185374)
- [Estradiol co-treated with Progesterone] results in increased expression of ALDH1A3 mRNA (PMID 20660070)
- [Estradiol co-treated with Tetrachlorodibenzodioxin] results in increased expression of ALDH1A3 mRNA (PMID 19619570)
- [Estradiol co-treated with TGFB1 protein] results in decreased expression of ALDH1L1 mRNA (PMID 30165855)
- [Estradiol co-treated with Tetrachlorodibenzodioxin] results in increased expression of ALDH3A1 mRNA (PMID 19619570)
- [Estradiol co-treated with TGFB1 protein] results in decreased expression of ALDH3A1 mRNA (PMID 30165855)
- [Estradiol co-treated with TGFB1 protein] results in decreased expression of ALDH3A2 mRNA (PMID 30165855)
- [Estradiol co-treated with TGFB1 protein] results in decreased expression of ALDH3B1 mRNA (PMID 30165855)
- [Estradiol co-treated with Progesterone] results in increased expression of ALDH3B2 mRNA (PMID 20660070)
- [Estradiol co-treated with TGFB1 protein] results in decreased expression of ALDH3B2 mRNA (PMID 30165855)
- [Estradiol co-treated with Tetrachlorodibenzodioxin] results in increased expression of ALDH4A1 mRNA (PMID 19619570)
- [Estradiol co-treated with TGFB1 protein] results in decreased expression of ALDH6A1 mRNA (PMID 30165855)
- [Estradiol co-treated with Progesterone] results in decreased expression of ALG2 mRNA (PMID 21453500)
- [Estradiol co-treated with Progesterone] results in increased expression of ALOX15B mRNA (PMID 20660070)
- [Estradiol co-treated with TGFB1 protein] results in increased expression of ALOX5AP mRNA (PMID 30165855)
- [Estradiol co-treated with Norethindrone Acetate] results in increased expression of ALPK1 mRNA (PMID 22217510)
- [Estradiol co-treated with TGFB1 protein] results in increased expression of ALPK2 mRNA (PMID 30165855)
- [Estradiol binds to ESR1 protein] which results in increased activity of ALPL protein (PMID 12650720)
- [Estradiol co-treated with Progesterone] results in increased expression of ALPL mRNA (PMID 20660070)
- Fulvestrant inhibits the reaction [[Estradiol binds to ESR1 protein] which results in increased activity of ALPL protein] (PMID 12650720)
- [Progesterone co-treated with Estradiol] results in increased expression of ALPL mRNA (PMID 17404688)
- [Estradiol co-treated with TGFB1 protein] results in decreased expression of ALPP mRNA (PMID 30165855)
- [Progesterone co-treated with Estradiol] results in increased expression of ALPP mRNA (PMID 17404688)
- EGF protein promotes the reaction [Estradiol results in increased expression of AMD1 mRNA] (PMID 24758408)
- Valproic Acid promotes the reaction [Estradiol results in increased expression of AMFR mRNA] (PMID 19772891)
- [Estradiol co-treated with Progesterone] results in decreased expression of AMIGO2 mRNA (PMID 20660070)
- [Estradiol co-treated with Tetrachlorodibenzodioxin] results in decreased expression of AMIGO2 mRNA (PMID 19619570)
- [Estradiol co-treated with TGFB1 protein] results in increased expression of AMIGO2 mRNA (PMID 30165855)
- [Estradiol co-treated with TGFB1 protein] results in decreased expression of AMN mRNA (PMID 30165855)
- [Estradiol co-treated with TGFB1 protein] results in decreased expression of AMOT mRNA (PMID 30165855)
- [Progesterone co-treated with Estradiol] results in increased expression of AMY1A mRNA (PMID 17404688)
- [Estradiol co-treated with Tetrachlorodibenzodioxin] results in decreased expression of ANG mRNA (PMID 19619570)
- [Estradiol co-treated with Progesterone] results in increased expression of ANGPT1 mRNA (PMID 20660070)
- [Estradiol co-treated with TGFB1 protein] results in decreased expression of ANGPT1 mRNA (PMID 30165855)
- [Estradiol co-treated with Progesterone] results in decreased expression of ANGPT2 mRNA (PMID 20660070)
- [Progesterone co-treated with Estradiol] results in decreased expression of ANGPT2 mRNA (PMID 17404688)
- [Estradiol co-treated with TGFB1 protein] results in increased expression of ANGPTL2 mRNA (PMID 30165855)
- [Progesterone co-treated with Estradiol] results in decreased expression of ANGPTL2 mRNA (PMID 17404688)
- [Estradiol co-treated with TGFB1 protein] results in increased expression of ANGPTL4 mRNA (PMID 30165855)
- [Estradiol co-treated with TGFB1 protein] results in decreased expression of ANK1 mRNA (PMID 30165855)
- EGF protein promotes the reaction [Estradiol results in decreased expression of ANK3 mRNA] (PMID 24758408)
- [Estradiol co-treated with TGFB1 protein] results in decreased expression of ANK3 mRNA (PMID 30165855)
- [Estradiol co-treated with TGFB1 protein] results in increased expression of ANKDD1B mRNA (PMID 30165855)
- EGF protein promotes the reaction [Estradiol results in increased expression of ANKH mRNA] (PMID 24758408)
- [Estradiol co-treated with TGFB1 protein] results in increased expression of ANKLE2 mRNA (PMID 30165855)
- [Estradiol co-treated with TGFB1 protein] results in increased expression of ANKRD1 mRNA (PMID 30165855)
- [Estradiol co-treated with TGFB1 protein] results in decreased expression of ANKRD13C-DT mRNA (PMID 30165855)
- [Estradiol co-treated with TGFB1 protein] results in decreased expression of ANKRD2 mRNA (PMID 30165855)
- [Estradiol co-treated with Progesterone] results in decreased expression of ANKRD20A1 mRNA (PMID 20660070)
- [Estradiol co-treated with Progesterone] results in decreased expression of ANKRD22 mRNA (PMID 20660070)
- [Estradiol co-treated with TGFB1 protein] results in decreased expression of ANKRD23 mRNA (PMID 30165855)
- [Estradiol co-treated with TGFB1 protein] results in decreased expression of ANKRD29 mRNA (PMID 30165855)
- [Estradiol co-treated with TGFB1 protein] results in decreased expression of ANKRD33B mRNA (PMID 30165855)
- [Estradiol co-treated with Progesterone] results in increased expression of ANKRD35 mRNA (PMID 20660070)
- [Estradiol co-treated with Progesterone] results in decreased expression of ANKRD50 mRNA (PMID 20660070)
- [Estradiol co-treated with TGFB1 protein] results in increased expression of ANKRD50 mRNA (PMID 30165855)
- [Progesterone co-treated with Estradiol] results in increased expression of ANKRD55 mRNA (PMID 17404688)
- [Estradiol co-treated with TGFB1 protein] results in decreased expression of ANKRD65 mRNA (PMID 30165855)
- [Estradiol co-treated with TGFB1 protein] results in decreased expression of ANKUB1 mRNA (PMID 30165855)
- [Estradiol co-treated with TGFB1 protein] results in increased expression of ANO1 mRNA (PMID 30165855)
- Estradiol promotes the reaction [ESR2 protein affects the expression of ANO1 mRNA] (PMID 20404318)
- [Estradiol co-treated with TGFB1 protein] results in increased expression of ANO6 mRNA (PMID 30165855)
- [Estradiol co-treated with TGFB1 protein] results in increased expression of ANPEP mRNA (PMID 30165855)
- [Estradiol co-treated with Bucladesine co-treated with Medroxyprogesterone Acetate] results in increased expression of ANTXR1 mRNA (PMID 20823114)
- [Estradiol co-treated with Progesterone] results in increased expression of ANTXR1 mRNA (PMID 20660070)
- [Estradiol co-treated with TGFB1 protein] results in increased expression of ANTXR1 mRNA (PMID 30165855)
- [Progesterone co-treated with Estradiol] results in increased expression of ANTXR1 mRNA (PMID 17404688)
- [Estradiol co-treated with Progesterone] results in decreased expression of ANTXR2 mRNA (PMID 20660070)
- [Estradiol co-treated with TGFB1 protein] results in increased expression of ANTXR2 mRNA (PMID 30165855)
- [Estradiol co-treated with Bucladesine co-treated with Medroxyprogesterone Acetate] results in decreased expression of ANXA2 mRNA (PMID 20823114)
- [Estradiol co-treated with Bucladesine co-treated with Medroxyprogesterone Acetate] results in decreased expression of ANXA2P3 mRNA (PMID 20823114)
- [Estradiol co-treated with TGFB1 protein] results in increased expression of ANXA5 mRNA (PMID 30165855)
- [Estradiol co-treated with TGFB1 protein] results in increased expression of ANXA6 mRNA (PMID 30165855)
- [Estradiol binds to ESR2 protein] which results in increased expression of ANXA8L1 mRNA (PMID 20404318)
- [Raloxifene Hydrochloride co-treated with Estradiol] results in increased expression of AOPEP mRNA (PMID 21185374)
- [Estradiol co-treated with Tetrachlorodibenzodioxin] results in decreased expression of AOX1 mRNA (PMID 19619570)
- [Estradiol co-treated with TGFB1 protein] results in decreased expression of AP1S3 mRNA (PMID 30165855)
- Estradiol inhibits the reaction [Fulvestrant results in decreased expression of AP3B1 mRNA] (PMID 31646340)
- Fulvestrant inhibits the reaction [Estradiol results in decreased expression of AP3B1 mRNA] (PMID 31646340)
- [Estradiol co-treated with Progesterone] results in decreased expression of AP3M2 mRNA (PMID 20660070)
- [Estradiol co-treated with Progesterone] results in decreased expression of AP5M1 mRNA (PMID 21453500)
- [Estradiol co-treated with EGF protein] results in decreased expression of APAF1 mRNA (PMID 24758408)
- [Estradiol co-treated with TGFB1 protein] results in increased expression of APBA1 mRNA (PMID 30165855)
- [Estradiol co-treated with TGFB1 protein] results in increased expression of APCDD1L mRNA (PMID 30165855)
- [Estradiol co-treated with TGFB1 protein] results in decreased expression of APLN mRNA (PMID 30165855)
- [Estradiol co-treated with TGFB1 protein] results in increased expression of APLP1 mRNA (PMID 30165855)
- [Estradiol binds to ESR2 protein] which results in increased expression of APOBEC1 mRNA (PMID 20404318)
- [Estradiol co-treated with TGFB1 protein] results in decreased expression of APOBEC3B mRNA (PMID 30165855)
- [Progesterone co-treated with Estradiol] affects the expression of APOBEC3B mRNA (PMID 17404688)
- [Estradiol co-treated with TGFB1 protein] results in decreased expression of APOBEC3C mRNA (PMID 30165855)
- [Estradiol co-treated with TGFB1 protein] results in decreased expression of APOBEC3F mRNA (PMID 30165855)
- [Estradiol co-treated with Fulvestrant] results in decreased expression of APOD protein (PMID 27163517)
- [Estradiol co-treated with Tetrachlorodibenzodioxin] results in increased expression of APOD mRNA (PMID 19619570)
- [Estradiol co-treated with TGFB1 protein] results in decreased expression of APOD mRNA (PMID 30165855)
- Fulvestrant inhibits the reaction [Estradiol results in decreased expression of APOD protein] (PMID 27163517)
- Ospemifene inhibits the reaction [Estradiol results in decreased expression of APOD protein] (PMID 27163517)
- [Progesterone co-treated with Estradiol] results in increased expression of APOD mRNA (PMID 17404688)
- Raloxifene Hydrochloride inhibits the reaction [Estradiol results in decreased expression of APOD protein] (PMID 27163517)
- Tamoxifen inhibits the reaction [Estradiol results in decreased expression of APOD protein] (PMID 27163517)
- [Estradiol co-treated with TGFB1 protein] results in decreased expression of APOL1 mRNA (PMID 30165855)
- [Estradiol co-treated with TGFB1 protein] results in decreased expression of APOL3 mRNA (PMID 30165855)
- [Estradiol co-treated with TGFB1 protein] results in decreased expression of APOL6 mRNA (PMID 30165855)
- [Progesterone co-treated with Estradiol] results in increased expression of APOM mRNA (PMID 17404688)
- Estradiol inhibits the reaction [APP protein results in decreased expression of BCL2 protein] (PMID 34318539)
- Estradiol inhibits the reaction [APP protein results in decreased expression of MIR106B mRNA] (PMID 34318539)
- Estradiol inhibits the reaction [APP protein results in increased activity of CASP3 protein] (PMID 12963085)
- Estradiol inhibits the reaction [APP protein results in increased cleavage of CASP3 protein] (PMID 34318539)
- Estradiol inhibits the reaction [APP protein results in increased expression of BAX protein] (PMID 34318539)
- Estradiol inhibits the reaction [APP protein results in increased expression of TXNIP mRNA] (PMID 34318539)
- Estradiol inhibits the reaction [APP protein results in increased expression of TXNIP protein] (PMID 34318539)
- Estradiol inhibits the reaction [Cobalt results in increased secretion of APP protein modified form] (PMID 12182891)
- Estradiol inhibits the reaction [Mercury results in increased secretion of APP protein modified form] (PMID 12182891)
- TXNIP protein inhibits the reaction [Estradiol inhibits the reaction [APP protein results in decreased expression of BCL2 protein]] (PMID 34318539)
- TXNIP protein inhibits the reaction [Estradiol inhibits the reaction [APP protein results in increased cleavage of CASP3 protein]] (PMID 34318539)
- TXNIP protein inhibits the reaction [Estradiol inhibits the reaction [APP protein results in increased expression of BAX protein]] (PMID 34318539)
- [Estradiol co-treated with TGFB1 protein] results in decreased expression of AQP3 mRNA (PMID 30165855)
- [Progesterone co-treated with Estradiol] results in decreased expression of AQP3 mRNA (PMID 17404688)
- 2,2-bis(4-hydroxyphenyl)-1,1,1-trichloroethane inhibits the reaction [Estradiol results in increased activity of AR protein] (PMID 15026081)
- 6-methyl-1,3,8-trichlorodibenzofuran inhibits the reaction [Estradiol results in increased activity of AR protein] (PMID 15026081)
- AR protein affects the reaction [Estradiol results in increased expression of KLK3 mRNA] (PMID 17131305)
- AR protein affects the reaction [Estradiol results in increased expression of NKX3-1 mRNA] (PMID 17131305)
- bicalutamide inhibits the reaction [Estradiol results in increased activity of AR protein] (PMID 15171712)
- bicalutamide inhibits the reaction [Estradiol results in increased activity of AR protein mutant form] (PMID 15171712)
- Dichlorodiphenyl Dichloroethylene inhibits the reaction [[Dihydrotestosterone co-treated with Estradiol] results in decreased expression of AR mRNA] (PMID 18275596)
- Dichlorodiphenyl Dichloroethylene inhibits the reaction [[Dihydrotestosterone co-treated with Estradiol] results in decreased expression of AR protein] (PMID 18275596)
- [Dihydrotestosterone co-treated with Estradiol] results in decreased expression of AR mRNA (PMID 18275596)
- [Dihydrotestosterone co-treated with Estradiol] results in increased expression of AR protein (PMID 15026081)
- Dihydrotestosterone inhibits the reaction [Estradiol results in decreased expression of AR protein] (PMID 18275596)
- Estradiol binds to and results in decreased activity of AR protein (PMID 25752796)
- Estradiol binds to and results in increased activity of AR protein (PMID 12676605, 15994348, 25752796)
- [Estradiol co-treated with TGFB1 protein] results in decreased expression of AR mRNA (PMID 30165855)
- Estradiol inhibits the reaction [Metribolone results in increased activity of AR protein] (PMID 18324785)
- Estradiol inhibits the reaction [Stanozolol binds to and results in increased activity of AR protein] (PMID 29162470)
- Estradiol promotes the reaction [ESR1 protein binds to AR protein] (PMID 29389661)
- Estradiol results in increased activity of and results in increased localization of AR protein (PMID 12391264)
- [Fulvestrant co-treated with Estradiol] results in decreased expression of AR protein (PMID 27163517)
- Fulvestrant inhibits the reaction [Estradiol results in increased activity of AR protein] (PMID 15026081)
- Fulvestrant inhibits the reaction [Estradiol results in increased expression of AR mRNA] (PMID 17823853)
- hydroxyflutamide inhibits the reaction [[Dihydrotestosterone co-treated with Estradiol] results in decreased expression of AR mRNA] (PMID 18275596)
- hydroxyflutamide inhibits the reaction [[Dihydrotestosterone co-treated with Estradiol] results in decreased expression of AR protein] (PMID 18275596)
- hydroxyflutamide inhibits the reaction [Dihydrotestosterone inhibits the reaction [Estradiol results in decreased expression of AR protein]] (PMID 18275596)
- [Ospemifene co-treated with Estradiol] results in decreased expression of AR protein (PMID 27163517)
- [Raloxifene Hydrochloride co-treated with Estradiol] results in decreased expression of AR protein (PMID 27163517)
- [Tamoxifen co-treated with Estradiol] results in decreased expression of AR protein (PMID 27163517)
- [Testosterone co-treated with Estradiol co-treated with Corticosterone] promotes the reaction [AR protein binds to TRAF6 protein] (PMID 29625166)
- Tetrachlorodibenzodioxin inhibits the reaction [Estradiol results in increased activity of AR protein] (PMID 15026081)
- Tetrachlorodibenzodioxin inhibits the reaction [Estradiol results in increased expression of AR protein] (PMID 15026081)
- IGF1R mutant form inhibits the reaction [Estradiol results in increased expression of ARAF mRNA] (PMID 23094148)
- [Progesterone co-treated with Estradiol] results in decreased expression of ARAP3 mRNA (PMID 17404688)
- 4-hydroxy-N-desmethyltamoxifen inhibits the reaction [Estradiol results in increased expression of AREG mRNA] (PMID 19244106)
- [AREG protein co-treated with Estradiol] results in increased phosphorylation of EGFR protein (PMID 21185374)
- [Cycloheximide co-treated with Estradiol] results in increased expression of AREG mRNA (PMID 15072547)
- [Estradiol co-treated with EGF protein] results in increased expression of AREG mRNA (PMID 24758408)
- [Estradiol co-treated with TGFB1 protein] results in increased expression of AREG mRNA (PMID 30165855)
- Fulvestrant inhibits the reaction [Estradiol results in increased expression of AREG mRNA] (PMID 31646340)
- RTKI cpd inhibits the reaction [[AREG protein co-treated with Estradiol] results in increased phosphorylation of EGFR protein] (PMID 21185374)
- Tamoxifen inhibits the reaction [Estradiol results in increased expression of AREG mRNA] (PMID 24758408)
- Valproic Acid promotes the reaction [Estradiol results in increased expression of AREG mRNA] (PMID 19772891)
- Estradiol promotes the reaction [ARF6 protein binds to ESR1 protein] (PMID 27156127)
- [Estradiol co-treated with TGFB1 protein] results in increased expression of ARFGAP1 mRNA (PMID 30165855)
- [Estradiol co-treated with TGFB1 protein] results in decreased expression of ARFGEF3 mRNA (PMID 30165855)
- [Estradiol co-treated with Norethindrone Acetate] results in increased expression of ARG1 mRNA (PMID 22217510)
- [Estradiol co-treated with Progesterone] results in decreased expression of ARG2 mRNA (PMID 20660070)
- [Estradiol co-treated with TGFB1 protein] results in decreased expression of ARG2 mRNA (PMID 30165855)
- [Estradiol binds to ESR2 protein] which results in increased expression of ARHGAP18 mRNA (PMID 20404318)
- [Estradiol co-treated with Norethindrone Acetate] results in increased expression of ARHGAP25 mRNA (PMID 22217510)
- EGF protein promotes the reaction [Estradiol results in increased expression of ARHGAP26 mRNA] (PMID 24758408)
- [Estradiol co-treated with Progesterone] results in decreased expression of ARHGAP28 mRNA (PMID 20660070)
- EGF protein inhibits the reaction [Estradiol results in decreased expression of ARHGAP29 mRNA] (PMID 24758408)
- [Estradiol co-treated with TGFB1 protein] results in increased expression of ARHGAP31 mRNA (PMID 30165855)
- [Estradiol binds to ESR2 protein] which results in increased expression of ARHGAP36 mRNA (PMID 20404318)
- [Estradiol co-treated with TGFB1 protein] results in increased expression of ARHGAP40 mRNA (PMID 30165855)
- [Estradiol co-treated with TGFB1 protein] results in decreased expression of ARHGAP8 mRNA (PMID 30165855)
- [Estradiol co-treated with TGFB1 protein] results in increased expression of ARHGEF10 mRNA (PMID 30165855)
- [Estradiol co-treated with TGFB1 protein] results in decreased expression of ARHGEF16 mRNA (PMID 30165855)
- [Progesterone co-treated with Estradiol] results in decreased expression of ARHGEF17 mRNA (PMID 17404688)
- [Estradiol co-treated with TGFB1 protein] results in increased expression of ARHGEF18 mRNA (PMID 30165855)
- [Estradiol co-treated with Bucladesine co-treated with Medroxyprogesterone Acetate] results in decreased expression of ARHGEF2 mRNA (PMID 20823114)
- [Estradiol co-treated with TGFB1 protein] results in increased expression of ARHGEF25 mRNA (PMID 30165855)
- [Estradiol co-treated with Tetrachlorodibenzodioxin] results in increased expression of ARHGEF26 mRNA (PMID 19619570)
- EGF protein inhibits the reaction [Estradiol results in increased expression of ARHGEF28 mRNA] (PMID 24758408)
- [Estradiol co-treated with TGFB1 protein] results in decreased expression of ARHGEF37 mRNA (PMID 30165855)
- Estradiol promotes the reaction [ESR2 protein affects the expression of ARHGEF39 mRNA] (PMID 20404318)
- [Estradiol co-treated with TGFB1 protein] results in decreased expression of ARHGEF4 mRNA (PMID 30165855)
- [Estradiol co-treated with TGFB1 protein] results in increased expression of ARHGEF40 mRNA (PMID 30165855)
- EGF protein promotes the reaction [Estradiol results in decreased expression of ARHGEF6 mRNA] (PMID 24758408)
